Correlation biosynthetic pathway of l-Arg and possible signaling cascade involved in the regulation of ODHC specific activity under Tween 40 addition by C
Effect of Tween 40 and DtsR1 on l-arginine overproduction in Corynebacterium crenatum. Minliang Chen, et al. Microb Cell Fact. 2015;14:119. PMC4534012, Fig. 1

Correlation biosynthetic pathway of l-Arg and possible signaling cascade involved in the regulation of ODHC specific activity under Tween 40 addition by C. crenatum (Brief). Red thick arrows indicate increased fluxes by overexpressing the corresponding genes. Dot-dashed lines represent decreased or cut off fluxes by reducing relevant enzyme activity and knocking out relevant genes, respectively. G-6-P glucose-6-phosphate, ACT-CoA acetyl-CoA, Zwf glucose-6-phosphate dehydrogenase, Gnd 6-phosphogluconate dehydrogenase, ProB gamma-glutamyl kinase, PutP l-proline exporter, NCgl1221 glutamate exporter, LysE l-Arg and l-lysine exporter, N-ACTGLU N-acetylglutamate, N-ACTORN N-acetylornithine, argJBCDF-argGH, the gene clusters of l-Arg biosynthetic pathway, DtsR1 acetyl-CoA carboxylase, AccBc biotin carboxylase and biotin carboxyl carrier protein, PknG serine/threonine protein kinase, Ppp protein phosphatase, OdhI signal transduction protein, FHA-domain-containing protein, OdhA α-oxoglutarate dehydrogenase, LpdA dihydrolipoamide dehydrogenase, SucB dihydrolipoamide acetyltransferase.

Text mining of the figure suggests these Homo sapiens genes: ARHGEF12
